L-methionine biosynthesis via salvage pathway in Escherichia coli O139:H28 (strain E24377A / ETEC)

Class: Amino-acid biosynthesis

Sub-pathway: S-methyl-5-thio-alpha-D-ribose 1-phosphate from S-methyl-5'-thioadenosine (hydrolase route)
Step 1 of 2: 5'-methylthioadenosine/S-adenosylhomocysteine nucleosidase, gene mtnN (EcE24377A_0164), UniProt A7ZHQ1, EC 3.2.2.9
  S-adenosyl-L-homocysteine + H2O = S-(5-deoxy-D-ribos-5-yl)-L-homocysteine + adenine [RHEA:17805]
  S-methyl-5'-thioadenosine + H2O = 5-(methylsulfanyl)-D-ribose + adenine [RHEA:13617]
  5'-deoxyadenosine + H2O => 5-deoxy-D-ribose + adenine [RHEA:29859]
  Evidence for the pathway: by sequence model
